# [3-methyl-2-oxobutanoate dehydrogenase [lipoamide]] kinase, mitochondrial (gene BCKDK, UniProt Q2KJG8, BMDBP00142)

Organism: Bos taurus
Type: enzyme
EC: 2.7.11.1, 2.7.11.4
General function: Signal transduction mechanisms
Specific function: Catalyzes the phosphorylation and inactivation of the branched-chain alpha-ketoacid dehydrogenase complex, the key regulatory enzyme of the valine, leucine and isoleucine catabolic pathways. Key enzyme that regulate the activity state of the BCKD complex.

## Pathways
Fc Epsilon Receptor I Signaling in Mast Cells (SMP0108186)

## Associated metabolites
ADP; Phosphate